Enzyme: NUAK2 (NUAK family kinase 2)
Species: Homo sapiens
Database: iPTMnet

Substrates (phosphorylation sites) (1):
- LATS1 (large tumor suppressor kinase 1): S464 (SIGNOR); S464 (UniProt); PMID 19927127, 18669648
